microRNA: chi-miR-1
Species: Capra hircus
Database: miRTarBase
Content: experimentally tested microRNA to target interactions; genes are those of the organism named

Repressed targets with strong evidence (3):
- MYD88 (MYD88 innate immune signal transduction adaptor): Luciferase reporter assay, Western blotting, qRT-PCR, Flow cytometry; PMID 32038620
- SOCS1 (suppressor of cytokine signaling 1): Luciferase reporter assay, Western blotting, qRT-PCR, Flow cytometry; PMID 32038620
- STAT3 (signal transducer and activator of transcription 3): Luciferase reporter assay, Western blotting, qRT-PCR, Flow cytometry; PMID 32038620
